MNXR115816: dATP(dGTP)--DNA purinetransferase

Reaction: dATP + an apyrimidinic site in DNA = an adenine in DNA + 2-deoxyribose 5-triphosphate
Mass and charge balanced.
Compounds:
- dATP (MNXM286; chebi:61404), C10H12N5O12P3, charge -4, SMILES NC1=NC=NC2=C1N=CN2[C@H]1C[C@H](O)[C@@H](COP(=O)([O-])OP(=O)([O-])OP(=O)([O-])[O-])O1
- an apyrimidinic site in DNA (MNXM728957; metacycM:DNA-containing-a-Apyrimidinic-Sites), C5H8O10P2*2, charge -2, SMILES [*]OP(=O)([O-])OC[C@H]1O[C@@H](O)C[C@@H]1OP(=O)([O-])O[*]
- an adenine in DNA (MNXM726874; metacycM:DNA-Adenines), C10H11N5O9P2*2, charge -2, SMILES [*]OP(=O)([O-])OC[C@H]1O[C@@H](N2C=NC3=C(N)N=CN=C32)C[C@@H]1OP(=O)([O-])O[*]
- 2-deoxyribose 5-triphosphate (MNXM91171; chebi:72943), C5H9O13P3, charge -4, SMILES O=P([O-])([O-])OP(=O)([O-])OP(=O)([O-])OC[C@H]1O[C@@H](O)C[C@@H]1O
EC numbers: 2.6.99.1 (dATP(dGTP)--DNA purinetransferase)

The same reaction in each source database:
- MetaCyc DATPDGTP--DNA-PURINE-TRANSFERASE-RXN: dATP + an apurinic site within DNA => deoxyribose triphosphate + an adenine in DNA
